Reaction: L-glutaminyl group (MNXM59409) + H2O (WATER) = NH4(+) (MNXM729302) + L-alpha-glutamyl group (MNXM729809)
Not balanced or not checked.
Compounds:
- L-glutaminyl group (MNXM59409; chebi:32667), C5H9N2O2*, charge 0, SMILES [*]C(=O)[C@@H](N)CCC(N)=O
- H2O (WATER; mnx:WATER), H2O, charge 0, SMILES [H]O[H]
- NH4(+) (MNXM729302; chebi:28938), H4N, charge 1, SMILES [H][N+]([H])([H])[H]
- L-alpha-glutamyl group (MNXM729809; chebi:46855), C5H8NO3*, charge 0, SMILES [*]C(=O)[C@@H](N)CCC(=O)O

The same reaction in each source database:
- MetaCyc: an N-terminal L-glutaminyl-[protein] + H2O => an N-terminal L-glutamyl-[protein] + ammonium
- ModelSEED: H2O + L-Glutaminyl-Peptides = NH3 + L-Glutamyl-Peptides

Names: protein N-terminal glutamine amidohydrolase
EC numbers: 3.5.1.122 (protein N-terminal glutamine amidohydrolase)
Source identifiers: MetaCyc RXN-17879, ModelSEED rxn42650
MetaNetX MNXR121231
